Category: Neural stem cells
Organism: Homo sapiens
Source: Vesiclepedia, tissue

Members (83):
1. ABHD8, AGAP2, AMBP, ANKFY1, APPL1, AQP5, ARHGEF18, ASB6, ATP2B2, AUP1, BPTF, CARD11, CDKL1, CELSR2, CHAT, CHGB, COL1A2, CTSF, DDX11, DEK, DHX36, DIAPH2, DNAH1, EXOSC10, EXOSC9, FETUB, FNTA, GALNT3, GC, GLIPR2, GLRX, GOLGA4, GPRASP1, GREB1, GTPBP1, HYPK, INS, IQCB1, LAD1, LTF, LUZP1, MAPKAPK2, MARK3, MTA1, MTMR11, MTMR2, MYLK3, MYO1B, NAPG, NCOA3
2. NUMA1, NUP210L, OPHN1, PCLO, PEX1, PIP4K2C, PITPNA, PLVAP, PTGS1, RASSF9, RBSN, RHOBTB3, RIMS2, RPS16, RRP9, SAFB2, SAGE1, SLC35D1, SRSF7, SYAP1, SYNE2, TAB3, TAF6L, TAX1BP1, TEX14, TFRC, THRAP3, TNPO1, TOMM70, TSSK3, TTC4, TXNRD1, UBASH3A